Curated chemical-gene interactions, Comparative Toxicogenomics Database
Organism: Cricetulus griseus

The compound results in decreased expression of mRNA:
- HMGCS1 (PMID 27324795)

The compound results in decreased cleavage of protein:
- SREBF1 (PMID 27324795)

Interactions in context:
- INSIG1 protein affects the reaction [the compound results in decreased expression of HMGCS1 mRNA] (PMID 27324795)
- [the compound co-treated with Cholesterol] promotes the reaction [SCAP protein binds to INSIG1 protein] (PMID 19716478)
- INSIG1 protein affects the reaction [the compound results in decreased cleavage of SREBF1 protein] (PMID 27324795)
- [the compound co-treated with Cholesterol] affects the localization of SCAP protein (PMID 27324795)
- [the compound co-treated with Cholesterol] results in decreased glycosylation of SCAP protein (PMID 19716478)

Compound: 25-hydroxycholesterol (MeSH C007997)
